homocarnosine
Equus caballus, Comparative Toxicogenomics Database, MeSH C005038

Interactions in context:
- homocarnosine results in decreased susceptibility to [salsolinol co-treated with [FTH1 protein binds to FTL protein]] (PMID 19433265)
